Downregulation of MMP1 in MDS-derived mesenchymal stromal cells reduces the capacity to restrict MDS cell proliferation
Downregulation of MMP1 in MDS-derived mesenchymal stromal cells reduces the capacity to restrict MDS cell proliferation. Sida Zhao, et al. Sci Rep. 2017;7:43849. PMC5338350, F6

MMP1 which is secreted by MSCs binds to and cleaves the extracellular N terminus of PAR1 to release a tethered ligand. Upon binding to the second extracellular loop, the ligand activates intracellular G proteins (Gα12/13) across the membrane and initiates activation of the p38 MAPK pathway, including the translocation of Bax and release of cytochrome c from the mitochondria, resulting in apoptosis and growth suppression. Therefore, downregulation of MMP1 in MDS-MSCs leads to reduced apoptosis resulting in increased MDS cell proliferation.

Text mining of the figure suggests these Homo sapiens genes: MAPK13, MAPK12, MAPK9, MAPK11, BAX, MAPK10, MAPK14, MMP1, MAPK3, MAPK8, MAPK1
